Complex: DNAJB11-SDF2L1 complex
Species: Homo sapiens
Database: CORUM
Description: The DNAJB11-SDF2 complex acts as component of the BiP chaperone cycle to prevent protein aggregation.
Functions: endoplasmic reticulum; unfolded protein binding
Cell line: HEK293 cells
Purification: anti tag coimmunoprecipitation; cosedimentation through density gradient
Reference: PMID 28597544

Subunits (2):
- DNAJB11 (DnaJ heat shock protein family (Hsp40) member B11): DnaJ homolog subfamily B member 11
- SDF2L1 (stromal cell derived factor 2 like 1): Stromal cell-derived factor 2-like protein 1
